Torres2019 - Contextualized P. pastoris GSMM under glucose growth and various oxygenation levels (BioModels MODEL1910040001): Arginine and Proline Metabolism
Organism: Komagataella pastoris
34 reactions and 26 genes.

1. carbamoyl-phosphate synthase (glutamine-hydrolysing), nuclear, EC 6.3.5.5
   2 ATP + H2O + Bicarbonate + L-Glutamine → 2 ADP + 2 H+ + Phosphate + L-Glutamate + Carbamoyl phosphate  (nucleus)

2. N4-Acetylaminobutanal:NAD+ oxidoreductase, EC 1.2.1.3
   H2O + NAD+ + N4-Acetylaminobutanal → 2 H+ + NADH + 4-Acetamidobutanoate  (cytosol)

3. amidase, EC 3.5.1.4
   H2O + 4-Guanidinobutanamide → Ammonium + 4-Guanidinobutanoate  (cytosol)
   Genes: COBRAProtein139 [PAS_chr2-1_0400] or COBRAProtein140 [PAS_chr3_0283]

4. L-erythro-4-Hydroxyglutamate:2-oxoglutarate aminotransferase, peroxisomal, EC 2.6.1.1
   2-Oxoglutarate + L-erythro-4-Hydroxyglutamate → L-Glutamate + 4-Hydroxy-2-oxoglutarate  (peroxisome)
   Genes: COBRAProtein46 [PAS_chr4_0974]

5. L-hydroxyproline reductase (NADP), EC 1.5.1.2
   2 H+ + NADPH + L-1-Pyrroline-3-hydroxy-5-carboxylate → NADP + trans-4-Hydroxy-L-proline  (cytosol)
   Genes: COBRAProtein206 [PAS_chr4_0398]

6. L-hydroxyproline dehydrogenase (NAD), mitochondrial, EC 1.5.1.12
   NAD+ + trans-4-Hydroxy-L-proline → 2 H+ + NADH + L-1-Pyrroline-3-hydroxy-5-carboxylate  (mitochondria)
   Genes: COBRAProtein113 [PAS_chr2-2_0496]

7. L-1-Pyrroline-3-hydroxy-5-carboxylate spontaneous conversion to L-4-Hydroxyglutamate semialdehyde
   H2O + H+ + L-1-Pyrroline-3-hydroxy-5-carboxylate → L-4-Hydroxyglutamate semialdehyde  (mitochondria)

8. L-4-hydroxyglutamate semialdehyde dehydrogenase, mitochondrial, EC 1.5.1.12
   H2O + NAD+ + L-4-Hydroxyglutamate semialdehyde → 2 H+ + NADH + L-erythro-4-Hydroxyglutamate  (mitochondria)
   Genes: COBRAProtein113 [PAS_chr2-2_0496]

9. L-erythro-4-Hydroxyglutamate:2-oxoglutarate aminotransferase, mitochondrial, EC 2.6.1.1
   2-Oxoglutarate + L-erythro-4-Hydroxyglutamate → L-Glutamate + 4-Hydroxy-2-oxoglutarate  (mitochondria)
   Genes: COBRAProtein42 [PAS_chr1-1_0200]

10. N-acteylglutamate synthase, mitochondrial, EC 2.3.1.1
   Acetyl-CoA + L-Glutamate → H+ + CoA + N-Acetyl-L-glutamate  (mitochondria)
   Genes: COBRAProtein642 [PAS_chr1-4_0215] or COBRAProtein643 [PAS_chr3_0176]

11. acetylglutamate kinase, mitochondrial, EC 2.7.2.8
   ATP + N-Acetyl-L-glutamate → ADP + N-Acetyl-L-glutamyl 5-phosphate  (mitochondria)
   Genes: COBRAProtein641 [PAS_chr2-1_0168]

12. N-acetyl-g-glutamyl-phosphate reductase, irreversible, mitochondrial, EC 1.2.1.38
   H+ + NADPH + N-Acetyl-L-glutamyl 5-phosphate → Phosphate + NADP + N-Acetyl-L-glutamate 5-semialdehyde  (mitochondria)
   Genes: COBRAProtein641 [PAS_chr2-1_0168]

13. acteylornithine transaminase, irreversible, mitochondrial, EC 2.6.1.11
   L-Glutamate + N-Acetyl-L-glutamate 5-semialdehyde → 2-Oxoglutarate + N-Acetylornithine  (mitochondria)
   Genes: COBRAProtein649 [PAS_chr4_0645]

14. ornithine transacetylase, irreversible, mitochondrial, EC 2.3.1.35
   L-Glutamate + N-Acetylornithine → N-Acetyl-L-glutamate + Ornithine  (mitochondria)
   Genes: COBRAProtein643 [PAS_chr3_0176]

15. L-1-pyrroline-3-hydroxy-5-carboxylate dehydrogenase, EC 1.5.1.12
   2 H2O + NAD+ + L-1-Pyrroline-3-hydroxy-5-carboxylate → H+ + NADH + L-erythro-4-Hydroxyglutamate  (mitochondria)
   Genes: COBRAProtein113 [PAS_chr2-2_0496]

16. L-hydroxyproline dehydrogenase (NADP), mitochondrial, EC 1.5.1.12
   NADP + trans-4-Hydroxy-L-proline → 2 H+ + NADPH + L-1-Pyrroline-3-hydroxy-5-carboxylate  (mitochondria)
   Genes: COBRAProtein113 [PAS_chr2-2_0496]

17. carbamoyl-phosphate synthase (glutamine-hydrolysing), EC 6.3.5.5
   H2O + L-Glutamine + 2 ATP + Bicarbonate → 2 H+ + Phosphate + L-Glutamate + 2 ADP + Carbamoyl phosphate  (cytosol)
   Genes: (COBRAProtein718 [PAS_chr4_0138] and COBRAProtein717 [PAS_chr3_0799]) or COBRAProtein686 [PAS_chr2-2_0142]

18. ornithine carbamoyltransferase, irreversible, EC 2.1.3.3
   Ornithine + Carbamoyl phosphate → H+ + Phosphate + L-Citrulline  (cytosol)
   Genes: COBRAProtein860 [PAS_chr3_0623]

19. argininosuccinate synthase, reversible, EC 6.3.4.5
   ATP + L-Aspartate + L-Citrulline → Diphosphate + H+ + AMP + N(omega)-(L-Arginino)succinate  (cytosol)
   Genes: COBRAProtein678 [PAS_chr3_0216]

20. argininosuccinate lyase, EC 4.3.2.1
   N(omega)-(L-Arginino)succinate → L-Arginine + Fumarate  (cytosol)
   Genes: COBRAProtein677 [PAS_chr1-1_0389]

21. arginase, EC 3.5.3.1
   H2O + L-Arginine → Urea + Ornithine  (cytosol)
   Genes: COBRAProtein675 [PAS_chr2-2_0288] or COBRAProtein676 [PAS_chr4_0684]

22. Ornithine Decarboxylase, EC 4.1.1.17
   H+ + Ornithine → CO2 + Putrescine  (cytosol)
   Genes: COBRAProtein862 [PAS_chr3_0417]

23. spermidine synthase, EC 2.5.1.16
   S-Adenosylmethioninamine + Putrescine → H+ + 5-Methylthioadenosine + Spermidine  (cytosol)
   Genes: COBRAProtein556 [PAS_chr2-1_0885] or COBRAProtein936 [PAS_chr4_0648]

24. deoxyhypusine synthase, cytosolic/mitochondrial, EC 1.5.99.6
   H2O [cytosol] + Ubiquinone-6 [mitochondria] + Spermidine [cytosol] → Ubiquinol-6 [mitochondria] + 4-Aminobutanal [cytosol] + 1,3-Diaminopropane [cytosol]
   Genes: COBRAProtein179 [PAS_chr1-3_0211]

25. spermine synthase, EC 2.5.1.16
   S-Adenosylmethioninamine + Spermidine → H+ + 5-Methylthioadenosine + Spermine  (cytosol)
   Genes: COBRAProtein556 [PAS_chr2-1_0885] or COBRAProtein936 [PAS_chr4_0648]

26. ornithine transaminase, EC 2.6.1.13
   2-Oxoglutarate + Ornithine → L-Glutamate + L-Glutamate 5-semialdehyde  (cytosol)
   Genes: COBRAProtein865 [PAS_chr3_0410]

27. L-glutamate 5-semialdehyde dehydratase, reversible
   L-Glutamate 5-semialdehyde → H2O + H+ + 1-Pyrroline-5-carboxylate  (cytosol)

28. pyrroline-5-carboxylate reductase, EC 1.5.1.2
   2 H+ + NADPH + 1-Pyrroline-5-carboxylate → NADP + L-Proline  (cytosol)
   Genes: COBRAProtein206 [PAS_chr4_0398]

29. glutamate 5-kinase, EC 2.7.2.11
   L-Glutamate + ATP → ADP + L-Glutamate 5-phosphate  (cytosol)
   Genes: COBRAProtein792 [PAS_chr3_0294]

30. glutamate-5-semialdehyde dehydrogenase, EC 1.2.1.41
   H+ + NADH + L-Glutamate 5-phosphate → Phosphate + NAD+ + L-Glutamate 5-semialdehyde  (cytosol)
   Genes: COBRAProtein186 [PAS_chr4_0665]

31. glutamate-5-semialdehyde dehydrogenase, EC 1.2.1.41
   H+ + NADPH + L-Glutamate 5-phosphate → Phosphate + NADP + L-Glutamate 5-semialdehyde  (cytosol)
   Genes: COBRAProtein186 [PAS_chr4_0665]

32. L-erythro-4-Hydroxyglutamate:2-oxoglutarate aminotransferase, EC 2.6.1.1
   2-Oxoglutarate + L-erythro-4-Hydroxyglutamate → L-Glutamate + 4-Hydroxy-2-oxoglutarate  (cytosol)
   Genes: COBRAProtein649 [PAS_chr4_0645] or COBRAProtein46 [PAS_chr4_0974]

33. L-hydroxyproline reductase (NAD), EC 1.5.1.2
   2 H+ + NADH + L-1-Pyrroline-3-hydroxy-5-carboxylate → NAD+ + trans-4-Hydroxy-L-proline  (cytosol)
   Genes: COBRAProtein206 [PAS_chr4_0398]

34. proline oxidase (NAD), mitochondrial, EC 1.5.99.8
   NAD+ + L-Proline → 2 H+ + NADH + 1-Pyrroline-5-carboxylate  (mitochondria)
   Genes: COBRAProtein909 [PAS_chr1-3_0269]